EC 5.6.2.4: DNA 3'-5' helicase (BRENDA) (part 4 of 7)

IC50:
- 0.002 mM for daunorubicin (at pH 9.0 and 37°C); Plasmodium falciparum [Suntornthiticharoen 2006b]
- 0.002 mM for daunorubicin (pH 9.0, 37°C); Plasmodium falciparum [Suntornthiticharoen 2006a]
- 0.005 mM for Nogalamycin (at pH 9.0 and 37°C); Plasmodium falciparum [Suntornthiticharoen 2006b]
- 0.005 mM for Nogalamycin (pH 9.0, 37°C); Plasmodium falciparum [Suntornthiticharoen 2006a]
- 0.008 mM for doxorubicin (at pH 9.0 and 37°C); Plasmodium falciparum [Suntornthiticharoen 2006b]
- 0.009 mM for Aclarubicin (at pH 9.0 and 37°C); Plasmodium falciparum [Suntornthiticharoen 2006b]
- 0.009 mM for Aclarubicin (pH 9.0, 37°C); Plasmodium falciparum [Suntornthiticharoen 2006a]
- 0.009 mM for doxorubicin (pH 9.0, 37°C); Plasmodium falciparum [Suntornthiticharoen 2006a]

KM:
- KM-values for cleavage of dTn DNA (dT10, dT20, dT30, dT40); Geobacillus stearothermophilus [Toseland 2009]
- Michaelis-Menten kinetics; Escherichia coli [Bagchi 2018]
- kinetics of MtUvrB ATPase activity in the absence and presence of DNA; Mycobacterium tuberculosis [Thakur 2016]
- 0.000038 mM for ATP (recombinant mutant K333A, pH 8.0, 25°C); Escherichia coli [Windgassen 2016]
- 0.00006 mM for ATP (pH and temperature not specified in the publication, mutant enzyme E326A); Saccharolobus solfataricus [Brewster 2010]
- 0.000068 mM for ATP (recombinant mutant K335A, pH 8.0, 25°C); Escherichia coli [Windgassen 2016]
- 0.00009 mM for ATP (pH and temperature not specified in the publication, mutant enzyme E326A/D327A); Saccharolobus solfataricus [Brewster 2010]
- 0.000091 mM for ATP (recombinant mutant K330A, pH 8.0, 25°C); Escherichia coli [Windgassen 2016]
- 0.0001 mM for ATP (pH and temperature not specified in the publication, mutant enzyme D327A); Saccharolobus solfataricus [Brewster 2010]
- 0.0001 mM for ATP (recombinant wild-type enzyme, pH 8.0, 25°C); Escherichia coli [Windgassen 2016]
- 0.00012 mM for ATP (pH and temperature not specified in the publication, mutant enzyme V324A); Saccharolobus solfataricus [Brewster 2010]
- 0.00012 mM for ATP (recombinant mutant K329A, pH 8.0, 25°C); Escherichia coli [Windgassen 2016]
- 0.00013 mM for ATP (recombinant mutant K334A, pH 8.0, 25°C); Escherichia coli [Windgassen 2016]
- 0.00014 mM for ATP (pH and temperature not specified in the publication, mutant enzyme K323A); Saccharolobus solfataricus [Brewster 2010]
- 0.00014 mM for ATP (recombinant mutant K328A, pH 8.0, 25°C); Escherichia coli [Windgassen 2016]
- 0.00017 mM for ATP (pH and temperature not specified in the publication, mutant enzyme R329A); Saccharolobus solfataricus [Brewster 2010]
- 0.00017 mM for ATP (pH and temperature not specified in the publication, wild-type enzyme); Saccharolobus solfataricus [Brewster 2010]
- 0.00022 mM for ATP (pH and temperature not specified in the publication, mutant enzyme E202G/E203G/V204G); Saccharolobus solfataricus [Brewster 2008]
- 0.00023 mM for ATP (pH and temperature not specified in the publication, mutant enzyme V324A/L325A); Saccharolobus solfataricus [Brewster 2010]
- 0.00027 mM for ATP (pH and temperature not specified in the publication, mutant enzyme L325A); Saccharolobus solfataricus [Brewster 2010]
- 0.00028 mM for ATP (pH and temperature not specified in the publication, wild-type enzyme); Saccharolobus solfataricus [Brewster 2008]
- 0.0004 mM for ATP (pH and temperature not specified in the publication, mutant enzyme T550G/P551G/D552G/S553G/P554G); Saccharolobus solfataricus [Brewster 2008]
- 0.0012 mM for ATP (pH and temperature not specified in the publication, mutant enzyme L189D/D191R); Saccharolobus solfataricus [Brewster 2008]
- 0.0016 mM for ATP (+ Y-DNA, pH and temperature not specified in the publication, mutant enzyme E202G/E203G/V204G); Saccharolobus solfataricus [Brewster 2008]
- 0.0019 mM for ATP (+ Y-DNA, pH and temperature not specified in the publication, wild-type enzyme); Saccharolobus solfataricus [Brewster 2008]
- 0.0025 mM for ATP (+ Y-DNA, pH and temperature not specified in the publication, mutant enzyme T550G/P551G/D552G/S553G/P554G); Saccharolobus solfataricus [Brewster 2008]
- 0.0026 mM for 2'(3')-O-(N-methylanthraniloyl)ATP (pH 7.5, 20°C, in presence of DNA); Geobacillus stearothermophilus [Toseland 2009]
- 0.0035 mM for ATP (pH 7.5, 20°C, in presence of DNA); Geobacillus stearothermophilus [Toseland 2009]
- 0.0044 mM for ATP (pH and temperature not specified in the publication, mutant enzyme E326A/D327A/R329A); Saccharolobus solfataricus [Brewster 2008]
- 0.005 mM for ATP (pH 7.5, 20°C, without DNA); Geobacillus stearothermophilus [Toseland 2009]
- 0.006 mM for 2'(3')-O-(N-methylanthraniloyl)ATP (pH 7.5, 20°C, without DNA); Geobacillus stearothermophilus [Toseland 2009]
- 0.013 mM for ATP (+ Y-DNA, pH and temperature not specified in the publication, mutant enzyme L189D/D191R); Saccharolobus solfataricus [Brewster 2008]
- 0.0553 mM for ATP (pH 7.5, in presence of 1 mM Co2+); Mycobacterium tuberculosis [Curti 2006]
- 0.08 mM for ATP (pH 7.5, in presence of 1 mM Mg2+); Mycobacterium tuberculosis [Curti 2006]
- 0.086 mM for ATP (pH 7.5, in presence of 1 mM Mn2+); Mycobacterium tuberculosis [Curti 2006]
- 0.1 mM for ATP (mutant (RECQ1(T1))Y564A, a construct encompassing amino acids 49616 (of 649) of RECQ1, followed by a C-terminal tag of 22 aa); Homo sapiens [Pike 2009]
- 0.115 mM for ATP (full-length RECQ1 helicase); Homo sapiens [Pike 2009]
- 0.128 mM for ATP (pH 7.5, in presence of 1 mM Ni2+); Mycobacterium tuberculosis [Curti 2006]
- 0.135 mM for ATP ((RECQ1(T1)), a construct encompassing amino acids 49616 (of 649) of RECQ1, followed by a C-terminal tag of 22 aa); Homo sapiens [Pike 2009]
- 0.15 mM for ATP (pH 7.5, 30°C); Saccharomyces cerevisiae [Monroe 2005]
- 0.15 mM for ATP (pH 8.0, 30°C, in presence of ssDNA); Drosophila melanogaster [Ozsoy 2001]
- 0.163 mM for ATP (addition of polyuridylate lowers Km for the ATP substrate); Hepacivirus C [Mukovnya 2008]
- 0.25 mM for dATP (pH 8.0, 30°C, in presence of ssDNA); Drosophila melanogaster [Ozsoy 2001]
- 0.256 mM for ATP (wild-type); Hepacivirus C [Mukovnya 2008]
- 0.47 mM for ATP (pH 7.6, 30°C, in presence of poly(dA)); Saccharomyces cerevisiae [Nakagawa 2001]
- 0.58 mM for ATP (pH 7.6, 30°C, in presence of M13mp18 single-stranded circular DNA); Saccharomyces cerevisiae [Nakagawa 2001]

kcat:
- turnover numbers for cleavage of dTn DNA (dT10, dT20, dT30, dT40); Geobacillus stearothermophilus [Toseland 2009]
- 0.03 s-1 for ATP (below, recombinant mutant K230A, pH 8.0, 25°C); Escherichia coli [Windgassen 2016]
- 0.03 s-1 for ATP (pH and temperature not specified in the publication, mutant enzyme K323A); Saccharolobus solfataricus [Brewster 2010]
- 0.03 s-1 for ATP (pH and temperature not specified in the publication, mutant enzyme L189D/D191R); Saccharolobus solfataricus [Brewster 2008]
- 0.03 s-1 for ATP (pH and temperature not specified in the publication, mutant enzyme R329A); Saccharolobus solfataricus [Brewster 2010]
- 0.033 s-1 for ATP (pH and temperature not specified in the publication, mutant enzyme E326A/D327A); Saccharolobus solfataricus [Brewster 2010]
- 0.038 s-1 for ATP (pH and temperature not specified in the publication, mutant enzyme D327A); Saccharolobus solfataricus [Brewster 2010]
- 0.04 s-1 for ATP (pH and temperature not specified in the publication, mutant enzyme V324A); Saccharolobus solfataricus [Brewster 2010]
- 0.043 s-1 for ATP (pH 8.0, 30°C, without ssDNA); Drosophila melanogaster [Ozsoy 2001]
- 0.045 s-1 for ATP (pH and temperature not specified in the publication, mutant enzyme E326A/D327A/R329A); Saccharolobus solfataricus [Brewster 2008]
- 0.047 s-1 for ATP (+ Y-DNA, pH and temperature not specified in the publication, mutant enzyme I555D/L556S/I557D); Saccharolobus solfataricus [Brewster 2008]
- 0.047 s-1 for ATP (pH and temperature not specified in the publication, mutant enzyme E202G/E203G/V204G); Saccharolobus solfataricus [Brewster 2008]
- 0.048 s-1 for ATP (pH and temperature not specified in the publication, mutant enzyme E326A); Saccharolobus solfataricus [Brewster 2010]
- 0.052 s-1 for ATP (pH and temperature not specified in the publication, mutant enzyme T550G/P551G/D552G/S553G/P554G); Saccharolobus solfataricus [Brewster 2008]
- 0.052 s-1 for ATP (pH and temperature not specified in the publication, wild-type enzyme); Saccharolobus solfataricus [Brewster 2008]
- 0.055 s-1 for ATP (+ Y-DNA, pH and temperature not specified in the publication, mutant enzyme E202G/E203G/V204G); Saccharolobus solfataricus [Brewster 2008]
- 0.065 s-1 for ATP (pH and temperature not specified in the publication, mutant enzyme V324A/L325A); Saccharolobus solfataricus [Brewster 2010]
- 0.067 s-1 for ATP (pH and temperature not specified in the publication, wild-type enzyme); Saccharolobus solfataricus [Brewster 2010]
- 0.068 s-1 for ATP (+ Y-DNA, pH and temperature not specified in the publication, wild-type enzyme); Saccharolobus solfataricus [Brewster 2008]
- 0.08 s-1 for ATP (pH and temperature not specified in the publication, mutant enzyme L325A); Saccharolobus solfataricus [Brewster 2010]
- 0.09 s-1 for ATP (+ Y-DNA, pH and temperature not specified in the publication, mutant enzyme L189D/D191R); Saccharolobus solfataricus [Brewster 2008]
- 0.1 s-1 for 2'(3')-O-(N-methylanthraniloyl)ATP (pH 7.5, 20°C, without DNA); Geobacillus stearothermophilus [Toseland 2009]
- 0.15 s-1 for ATP (recombinant mutant K335A, pH 8.0, 25°C); Escherichia coli [Windgassen 2016]
- 0.18 s-1 for ATP (recombinant mutant K333A, pH 8.0, 25°C); Escherichia coli [Windgassen 2016]
- 0.25 s-1 for dATP (pH 8.0, 30°C, without ssDNA); Drosophila melanogaster [Ozsoy 2001]
- 0.3 s-1 for ATP (pH 7.5, 20°C, without DNA); Geobacillus stearothermophilus [Toseland 2009]
- 0.48 s-1 for ATP (recombinant mutant K328A, pH 8.0, 25°C); Escherichia coli [Windgassen 2016]
- 0.53 s-1 for ATP (recombinant mutant K334A, pH 8.0, 25°C); Escherichia coli [Windgassen 2016]
- 0.78 s-1 for ATP (recombinant mutant K330A, pH 8.0, 25°C); Escherichia coli [Windgassen 2016]
- 1.07 s-1 for ATP (recombinant mutant K329A, pH 8.0, 25°C); Escherichia coli [Windgassen 2016]
- 1.2 s-1 for ATP (pH 7.5, 30°C); Saccharomyces cerevisiae [Monroe 2005]
- 1.5 s-1 for ATP (full-length RECQ1 helicase); Homo sapiens [Pike 2009]
- 11.25 s-1 for ATP ((RECQ1(T1)), a construct encompassing amino acids 49616 (of 649) of RECQ1, followed by a C-terminal tag of 22 aa); Homo sapiens [Pike 2009]
- 13.1 s-1 for ATP (pH 7.5, in presence of 1 mM Ni2+); Mycobacterium tuberculosis [Curti 2006]
- 15 s-1 for ATP (pH 8.0, 30°C, in presence of ssDNA); Drosophila melanogaster [Ozsoy 2001]
- 16.9 s-1 for ATP (pH 7.5, 20°C, in presence of DNA); Geobacillus stearothermophilus [Toseland 2009]
- 17.2 s-1 for 2'(3')-O-(N-methylanthraniloyl)ATP (pH 7.5, 20°C, in presence of DNA); Geobacillus stearothermophilus [Toseland 2009]
- 19.8 s-1 for ATP (pH 7.5, in presence of 1 mM Mn2+); Mycobacterium tuberculosis [Curti 2006]
- 2.17 s-1 for ATP (recombinant wild-type enzyme, pH 8.0, 25°C); Escherichia coli [Windgassen 2016]
- 22.2 s-1 for ATP (pH 7.5, in presence of 1 mM Co2+); Mycobacterium tuberculosis [Curti 2006]
- 23 s-1 for dATP (pH 8.0, 30°C, in presence of ssDNA); Drosophila melanogaster [Ozsoy 2001]
- 29.8 s-1 for ATP (pH 7.5, in presence of 1 mM Mg2+); Mycobacterium tuberculosis [Curti 2006]
- 7.41 s-1 for ATP (mutant (RECQ1(T1))Y564A, a construct encompassing amino acids 49616 (of 649) of RECQ1, followed by a C-terminal tag of 22 aa); Homo sapiens [Pike 2009]
- 8.8 s-1 for ATP (pH 7.6, 30°C, in presence of M13mp18 single-stranded circular DNA); Saccharomyces cerevisiae [Nakagawa 2001]
- 9.2 s-1 for ATP (pH 7.6, 30°C, in presence of poly(dA)); Saccharomyces cerevisiae [Nakagawa 2001]

kcat/KM:
- 185.7 mM-1 s-1 for ATP (pH and temperature not specified in the publication, wild-type enzyme); Saccharolobus solfataricus [Brewster 2008]
- 25 mM-1 s-1 for ATP (pH and temperature not specified in the publication, mutant enzyme L189D/D191R); Saccharolobus solfataricus [Brewster 2008]

Specific activity:
- DNA helicase reaction can proceed in two modes depending on the ratio between enzyme and substrate concentration, non-catalytic in the case of enzyme excess and catalytic in the case of tenfold substrate excess, structure of nucleic base and ribose fragment of NTP molecule has a slight effect on inhibitory properties, duplex DNA oligonucleotides used for determination of DNA helicase activity; Hepacivirus C [Mukovnya 2008]
- highest specific activity among plant helicases; Pisum sativum [Phan 2003]

Function:
- protein-DNA crosslinking defines strand-specific interactions for the PriA ARL, 3'BD and helicase core with a DNA replication fork substrate. PriA-DNA fork crosslinking maps strand- and residue-specific interactions. Modeling of PriA domains predicted to bind to specific DNA regions of an abandoned DNA fork, with location of Bpa incorporation, overview. Reproducible crosslinks to the four-stranded DNA substrate are observed with D17Bpa, Q329Bpa (low level), Q330Bpa, E331Bpa and E492Bpa; Escherichia coli [Windgassen 2016]
- residue K481 in the Walker A box is an essential amino acid for the helicase activity of the enzyme. Both the N-terminal region and the helicase activity contribute to the suppression of homologous recombination, only the N-terminus, not the C-terminus, defines the functional specificity. Structure-function relationship analysis; Arabidopsis thaliana [Schroepfer 2014]
- some unwinding events occur with a uniform rate, denoted as the normal (N) mode whereas other events present a slower and non-uniform unwinding rate denoted as the slow (S) mode. This bimodal behavior has not been previously identified in ensemble assays. The N mode is characterized by a uniform rate of 62 bp/s at saturating ATP and 29°C (90 bp/s at 37°C), whereas the S mode unwinding is characterized by frequent pauses and backtracks in an apparent persistent random walk at a rate of 15-25 bp/s at 29°C. Individual helicases can switch between the two modes within a single event. Wild-type RecQ can also pass the loop apex of the DNA hairpin and continue translocating on the ssDNA produced by unwinding. In this case, the extent to which the hairpin refolds is dictated by the position of the helicase, which blocks DNA reannealing at the enzyme position. The WH domain plays a role in DNA binding and in DNA unwinding. Structure-function analysis of wild-type and mutant RecQ enzymes, detailed overview. The strand-switching behavior is observed with RecQ proteins that contain a WH domain (wild-type RecQ and RecQ-DELTAC) but not in the variant lacking the WH domain; Escherichia coli [Bagchi 2018]
- structure comparisons of SF1 and SF2 helicases, SF1 and SF2 helicase domains structures and substrate-bound SF1 and SF2 helicase structures, structure-function relationship, overview; Escherichia coli, Homo sapiens, Geobacillus stearothermophilus, Archaeoglobus fulgidus, Bacillus subtilis [Bhattacharyya 2014]
- evolution (conserved helicase domains of EcUvrB and MtUvrB); Mycobacterium tuberculosis [Thakur 2016]
- evolution (superfamilies 1 and 2 (SF1 and SF2) comprise the largest number of helicase families and members are involved in a wide array of cellular functions that require manipulation of DNA or RNA structures, the helicases belong to the AAA+ ATPases. Helicase superfamilies can also be subdivided into those that translocate along DNA and unwind in a 3'-5' direction, e.g., SF1A, or a 5'-3 direction, e.g., SF1B. SF1 and SF2 helicases can be identified based on evolutionary conservation of seven sequence motifs (I, Ia, II-VI) that are required for ATP binding/hydrolysis, nucleic acid binding, and/or translocation. SF1 and SF2 helicases include a conserved core helicase domain that is comprised of two subdomains that share similarity with RecA ATPase/recombinase enzyme family); Escherichia coli, Homo sapiens, Geobacillus stearothermophilus, Archaeoglobus fulgidus, Bacillus subtilis [Bhattacharyya 2014]
- evolution (the enzyme belongs to the RecQ protein family, a group of helicases highly conserved from bacteria to humans and playing a critical role in transcription, DNA replication, DNA recombination, and DNA repair); Saccharolobus solfataricus [De Falco 2018]
- evolution (the enzyme demonstrates a unique capacity of a viral helicase having evolved to stimulate a cellular replicative DNA polymerase); human papillomavirus 11 [Chojnacki 2018]
- malfunction (PfRecQ1enzyme knockout completely abolishes expression of the var gene family. The PfRecQ1DELTA mutation alters heterochromatin, overview); Plasmodium falciparum [Li 2019]
- malfunction (enzyme gene mutations lead to Bloom's syndrome, an autosomal recessive condition characterized by short stature, immunodeficiency, and a greatly elevated frequency of many types of cancer); Homo sapiens [Karow 1997b]
- malfunction (gene RECQL4 mutations are associated with Rothmund Thomson syndrome (RTS), RAPADILINO syndrome and Baller-Gerold syndrome. These patients display a range of benign skeletal abnormalities such as low bone mass. In addition, RTS patients have a highly increased incidence of osteosarcoma (OS). Mechanism for the benign skeletal phenotypes of RECQL4 mutation syndromes, overview); Homo sapiens [Ng 2015]
- malfunction (genetic disruption of the enzyme human cells enhances cellular sensitivity and chromosome radial formation by the interstrand crosslink-inducing agent mitomycin C); Homo sapiens [Takata 2013]
- malfunction (homozygous null mutants do not survive past the first instar because of severe defects in replication); Drosophila melanogaster [Capp 2009]
- malfunction (loss of RECQ4A leads to elevated homologous recombination frequencies and hypersensitivity to genotoxic agents. Loss of helicase activity or deletion of the N-terminus only partially complemented the mutant hyper-recombination phenotype. The helicase-deficient protein lacking its N-terminus does not complement the hyper-recombination phenotype at all. The recq4A-4 mutant is hypersensitive to treatment with cisplatin. The loss of RECQ4A also leads to a hypersensitivity to the DNA methylating agent MMS. Deletion of the RECQ4A N-terminus does not affect the viability of plants but results in a DNA repair defect); Arabidopsis thaliana [Schroepfer 2014]
- malfunction (mechanism for the benign skeletal phenotypes of RECQL4 mutation syndromes, overview. Recql4 deletion in vivo at the osteoblastic progenitor stage of differentiation results in mice with shorter bones and reduced bone volume, assessed at 9 weeks of age. This is associated with an osteoblast intrinsic decrease in mineral apposition rate and bone formation rate in the Recql4-deficient cohorts. Deletion of Recql4 in mature osteoblasts/osteocytes in vivo, does not cause a detectable phenotype. Acute deletion of Recql4 in primary osteoblasts or shRNA knockdown in an osteoblastic cell line cause failed proliferation, accompanied by cell cycle arrest, induction of apoptosis and impaired differentiation. Tumor suppression and osteosarcoma susceptibility are most likely a function of mutant, not null, alleles of RECQL4. Reduced skeletal growth in Osx-Cre Recql4fl/fl mice. The concurrent loss of p53 does not rescue Recql4 deficient osteoblast proliferation); Mus musculus [Ng 2015]
- metabolism (Saccharomyces cerevisiae Hrq1 and Pif1 DNA helicases synergistically modulate telomerase activity in vitro. The helicases alone have equal-but-opposite biphasic effects on telomerase, with Hrq1 stimulating activity at high concentrations. When the helicases are combined in reactions, they synergistically inhibit or stimulate telomerase activity depending on which helicase is catalytically active. Hrq1 and Pif1 interact and their concerted activities ensure proper telomere length homeostasis in vivo. Modelling of Hrq1 and Pif1 cooperatively contributing to telomere length homeostasis in yeast, overview. Hrq1 affects telomerase activity by a different mechanism than Pif1); Saccharomyces cerevisiae [Nickens 2018]
- metabolism (expression of the var gene family is regulated by two RecQ DNA helicase family members, PfRecQ1 and PfWRN, in Plasmodium falciparum. PfRecQ1, but not PfWRN, is essential for maintaining the clonal expression of var genes. PfRecQ1 and PfWRN display disparate chromosomal localizations); Plasmodium falciparum [Li 2019]
- metabolism (the enzyme is involved in the nucleotide excision repair (NER) pathway); Mycobacterium tuberculosis [Thakur 2016]
- metabolism (the formation of prereplicative complex (pre-RC) is a requisite for the DNA replication initiation in eukaryotes. The pre-RC is composed of several replication factors which includes origin recognition complex (ORC), cell division cycle 6 (Cdc6), Cdc10-dependent transcript 1 (Cdt1), and minichromosome maintenance 2-7 (MCM2-7) complex. The subcomplex MCM4/6/7 possess in vitro helicase activity, while the MCM3 single subunit shows in vitro unwinding and ATPase activities); Arabidopsis thaliana [Rizvi 2016]
- physiological function (DNA helicase RecQ1 regulates mutually exclusive expression of virulence genes in Plasmodium falciparum via heterochromatin alteration); Plasmodium falciparum [Li 2019]
- physiological function (Mycobacterium tuberculosis UvrB is a robust DNA-stimulated ATPase that also possesses structure-specific ATP-dependent DNA helicase activity. It plays an alternative role in the processing of key DNA replication intermediates); Mycobacterium tuberculosis [Thakur 2016]
- physiological function (RecQ DNA helicases are motor proteins that convert the chemical energy of ATP hydrolysis to the mechanical energy required for single-stranded (ss) DNA translocation or double-stranded (ds) DNA unwinding. These activities are critical for RecQ's roles in genome maintenance in organisms ranging from bacteria to humans. In Escherichia coli, RecQ is a component of the RecF pathway of recombinational repair, which repairs ssDNA gaps and dsDNA breaks when the main repair pathway, RecBCD, is inactivated by mutation. ssDNA-binding protein (SSB) is the classical partner of helicases, which slows down DNA re-annealing by sequestering ssDNA. ssDNA and dsDNA binding sites play a crucial role in helicase activity, overview); Escherichia coli [Bagchi 2018]
- physiological function (RecQ helicases are critical for the maintenance of genomic stability, RECQ4A performs critical roles in regulation of homologous recombination and DNA repair. The N-terminal region and the helicase activity of RECQ4A are both essential for the cellular response to replicative stress induced by methyl methanesulfonate and cisplatin. RECQ4A seems to possess at least two different and independent sub-functions involved in the suppression of homologous recombination); Arabidopsis thaliana [Schroepfer 2014]
- physiological function (Saccharomyces cerevisiae Hrq1 DNA helicase synergistically modulates telomerase activity. Hrq1, the yeast homologue of the disease-linked human RecQ-like helicase 4 (RECQL4), is a catalytic inhibitor of telomerase. Hrq1 functions in telomere length homeostasis. The enzyme is involved in telomerase regulation together with DNA helicase Pif1. Hrq1 also promotes the formation of type I survivors in telomerase-null (tlc1DELTA) cells); Saccharomyces cerevisiae [Nickens 2018]
- physiological function (aromatic-rich loops as coupling motifs that link DNA binding and ATP hydrolysis, the conserved SF1 and SF2 helicase motifs mediate ATP binding and hydrolysis and convert the released chemical energy into the mechanical energy required for translocation and DNA unwinding); Escherichia coli, Homo sapiens, Geobacillus stearothermophilus, Archaeoglobus fulgidus, Bacillus subtilis [Bhattacharyya 2014]
- physiological function (helicases couple ATP hydrolysis to nucleic acid binding and unwinding); Escherichia coli [Windgassen 2016]
- physiological function (in hyperthermophilic archaea the exo-endonuclease NurA and the ATPase HerA cooperate with the highly conserved Mre11-Rad50 complex in 3' single-stranded DNA (ssDNA) end processing to coordinate repair of double-stranded DNA breaks. RecQ-like DNA helicase Hel112 inhibits the NurA/HerA complex exonuclease activity on linear dsDNA and ssDNA substrates. This effect is not dependent on the directionality of the complex activity. Inhibition occurs both in the presence and in the absence of HerA, but is much stronger when NurA is in complex with HerA. The endonuclease activity of NurA is not affected by the presence of Hel112. The functional interaction between NurA/HerA and Hel112 is important for DNA endresection in archaeal homologous recombination. But Hel112 has no effect on NurA/HerA nicking activity, the inhibitory effect of Hel112 is specific for NurA/HerA exonuclease activity); Saccharolobus solfataricus [De Falco 2018]
- physiological function (one function of the enzyme may be in the removal of bound proteins at stalled replication forks and recombination intermediates); Saccharolobus solfataricus [Richards 2008]
- physiological function (role of RECQL4 in normal adult bone development and homeostasis. Recql4 is required for normal skeletal development and both benign and malignant osteoblast function); Homo sapiens, Mus musculus [Ng 2015]
- physiological function (the MCM3 single subunit of MCM2-7 complex functions as 3' to 5' DNA helicase); Arabidopsis thaliana [Rizvi 2016]
- physiological function (the enzyme is essential for maintaining genomic stability); Escherichia coli, Homo sapiens [Bokhari 2019]
- physiological function (the enzyme operates in DNA repair and cell cycle checkpoint signalling in response to interstrand crosslinks. The enzyme participates in a pathway of resistance to DNA interstrand crosslinks and is associated with the RAD51 paralogs RAD51B/C/D and XRCC2, and with the DNA damage-responsive kinase ATR which suggests the enzyme as a candidate ovarian cancer gene); Homo sapiens [Takata 2013]
- physiological function (the enzyme physically interacts with StoHjc, the Holliday junction-specific endonuclease from Sulfolobus tokodaii. The unwinding activity of the helicase (StoHjm) is inhibited by StoHjc in vitro. These results may suggest that the Hjm/Hel308 family helicases, in association with Hjc endonucleases, are involved in processing of stalled replication forks); Sulfurisphaera tokodaii [Li 2008]
- physiological function (the enzyme plays an essential role in replication); Drosophila melanogaster [Capp 2009]
- physiological function (the human papillomavirus DNA helicase E1 binds, stimulates, and confers processivity to cellular DNA polymerase epsilon. The papillomavirus (PV) helicase protein E1 recruits components of the cellular DNA replication machinery to the PV replication fork, such as replication protein A (RPA), DNA polymerase alpha-primase (polalpha) and topoisomerase I (topo I). E1 binds to DNA polymerase epsilon (pol epsilon) and dramatically stimulates the DNA synthesis activity of pol epsilon. This stimulation of pol epsilon by E1 is highly specific and occurs even in the absence of the known pol epsilon cofactors replication Factor C (RFC), proliferating cell nuclear antigen (PCNA) and RPA. This stimulation is due to an increase in the processivity of pol epsilon and occurs independently of pol epsilon's replication cofactors. The increase in processivity is dependent on the ability of the E1 helicase to hydrolyze ATP, suggesting it is dependent on E1's helicase action. RPA is dispensable for processive synthesis by pol epsilon in the presence of E1. HPV E1 does not stimulate Escherichia coli DNA polymerase I or human pol delta); human papillomavirus 11 [Chojnacki 2018]
- physiological function in Sulfolobus acidocaldarius, the Mre11 protein and the RadA recombinase might play an active role in the repair of DNA damage introduced by gamma rays and/or may act as DNA damage sensors. The functional interaction between Mre11, Rad50 and the HerA helicase suggest that each protein play different roles when acting on its own or in association with its partners. Interaction of the Mre11 protein with both Rad50 and the HerA bipolar helicase Sulfolobus acidocaldarius; Sulfolobus acidocaldarius [Quaiser 2008]
- physiological function in thermophilic archaea, the HerA helicase and NurA nuclease cooperate with the highly conserved Mre11 and Rad50 proteins during homologous recombination-dependent DNA repair; Saccharolobus solfataricus [Blackwood 2012]

References:
[Phan 2003] Phan, T.N.; Ehtesham, N.Z.; Tuteja, R.; Tuteja, N. A novel nuclear DNA helicase with high specific activity from Pisum sativum catalytically translocates in the 3'->5' direction (2003), Eur. J. Biochem., 270, 1735-1745.
[Curti 2006] Curti, E.; Smerdon, S.J.; Davis, E.O. Characterization of the helicase activity and substrate specificity of Mycobacterium tuberculosis UvrD (2006), J. Bacteriol., 189, 1542-1555.
[Nakagawa 2001] Nakagawa, T.; Flores-Rozas, H.; Kolodner, R.D. The MER3 helicase involved in meiotic crossing over is stimulated by single-stranded DNA-binding proteins and unwinds DNA in the 3' to 5' direction. (2001), J. Biol. Chem., 276, 31487-31493.
[Richards 2008] Richards, J.D.; Johnson, K.A.; Liu, H.; McRobbie, A.M.; McMahon, S.; Oke, M.; Carter, L.; Naismith, J.H.; White, M.F. Structure of the DNA repair helicase Hel308 reveals DNA binding and autoinhibitory domains (2008), J. Biol. Chem., 283, 5118-5126.
[Toseland 2009] Toseland, C.P.; Martinez-Senac, M.M.; Slatter, A.F.; Webb, M.R. The ATPase cycle of PcrA helicase and its coupling to translocation on DNA (2009), J. Mol. Biol., 392, 1020-1032.
[Ozsoy 2001] Ozsoy, A.Z.; Sekelsky, J.J.; Matson, S.W. Biochemical characterization of the small isoform of Drosophila melanogaster RECQ5 helicase (2001), Nucleic Acids Res., 29, 2986-2993.
[Suntornthiticharoen 2006a] Suntornthiticharoen, P.; Petmitr, S.; Chavalitshewinkoon-Petmitr, P. Purification and characterization of a novel 3'-5' DNA helicase from Plasmodium falciparum and its sensitivity to anthracycline antibiotics (2006), Parasitology, 133, 389-398.
[Pike 2009] Pike, A.C.; Shrestha, B.; Popuri, V.; Burgess-Brown, N.; Muzzolini, L.M.; Costantini, S.; Vindigni, A.; Gileadi, O. Structure of the human RECQ1 helicase reveals a putative strand-separation pin (2009), Proc. Natl. Acad. Sci. USA, 106, 1039-1044.
[Monroe 2005] Monroe, D.S. Jr.; Leitzel, A.K.; Klein, H.L.; Matson, S.W. Biochemical and genetic characterization of Hmi1p, a yeast DNA helicase involved in the maintenance of mitochondrial DNA (2005), Yeast, 22, 1269-1286.
[Mukovnya 2008] Mukovnya, A.V.; Tunitskaya, V.L.; Khandazhinskaya, A.L.; Golubeva, N.A.; Zakirova, N.F.; Ivanov, A.V.; Kukhanova, M.K.; Kochetkov, S.N. Hepatitis C virus helicase/NTPase: an efficient expression system and new inhibitors (2008), Biochemistry (Moscow), 73, 660-668.
[Quaiser 2008] Quaiser, A.; Constantinesco, F.; White, M.; Forterre, P.; Elie, C. The Mre11 protein interacts with both Rad50 and the HerA bipolar helicase and is recruited to DNA following gamma irradiation in the archaeon Sulfolobus acidocaldarius (2008), BMC Mol. Biol., 9, 25.
[Brewster 2010] Brewster, A.S.; Slaymaker, I.M.; Afif. S.A.; Chen, X.S. Mutational analysis of an archaeal minichromosome maintenance protein exterior hairpin reveals critical residues for helicase activity and DNA binding (2010), BMC Mol. Biol., 11, 62.
[Li 2008] Li, Z.; Lu, S.; Hou, G.; Ma, X.; Sheng, D.; Ni, J.; Shen, Y. Hjm/Hel308A DNA helicase from Sulfolobus tokodaii promotes replication fork regression and interacts with Hjc endonuclease in vitro (2008), J. Bacteriol., 190, 3006-3017.
[Blackwood 2012] Blackwood, J.K.; Rzechorzek, N.J.; Abrams, A.S.; Maman, J.D.; Pellegrini, L.; Robinson, N.P. Structural and functional insights into DNA-end processing by the archaeal HerA helicase-NurA nuclease complex (2012), Nucleic Acids Res., 40, 3183-3196.
[Brewster 2008] Brewster, A.S.; Wang, G.; Yu, X.; Greenleaf, W.B.; Carazo, J.M.; Tjajadi, M.; Klein, M.G.; Chen, X.S. Crystal structure of a near-full-length archaeal MCM: functional insights for an AAA+ hexameric helicase (2008), Proc. Natl. Acad. Sci. USA, 105, 20191-20196.
[Schroepfer 2014] Schroepfer, S.; Kobbe, D.; Hartung, F.; Knoll, A.; Puchta, H. Defining the roles of the N-terminal region and the helicase activity of RECQ4A in DNA repair and homologous recombination in Arabidopsis (2014), Nucleic Acids Res., 42, 1684-1697.
[Bhattacharyya 2014] Bhattacharyya, B.; Keck, J.L. Grip it and rip it: structural mechanisms of DNA helicase substrate binding and unwinding (2014), Protein Sci., 23, 1498-1507.
[Thakur 2016] Thakur, M.; Kumar, M.B.; Muniyappa, K. Mycobacterium tuberculosis UvrB is a robust DNA-stimulated ATPase that also possesses structure-specific ATP-dependent DNA helicase activity (2016), Biochemistry, 55, 5865-5883 .
[De Falco 2018] De Falco, M.; Massa, F.; Rossi, M.; De Felice, M. The Sulfolobus solfataricus RecQ-like DNA helicase Hel112 inhibits the NurA/HerA complex exonuclease activity (2018), Extremophiles, 22, 581-589 .
[Nickens 2018] Nickens, D.G.; Rogers, C.M.; Bochman, M.L. The Saccharomyces cerevisiae Hrq1 and Pif1 DNA helicases synergistically modulate telomerase activity in vitro (2018), J. Biol. Chem., 293, 14481-14496 .
[Windgassen 2016] Windgassen, T.A.; Keck, J.L. An aromatic-rich loop couples DNA binding and ATP hydrolysis in the PriA DNA helicase (2016), Nucleic Acids Res., 44, 9745-9757 .
[Chojnacki 2018] Chojnacki, M.; Melendy, T. The human papillomavirus DNA helicase E1 binds, stimulates, and confers processivity to cellular DNA polymerase epsilon (2018), Nucleic Acids Res., 46, 229-241 .
[Bagchi 2018] Bagchi, D.; Manosas, M.; Zhang, W.; Manthei, K.A.; Hodeib, S.; Ducos, B.; Keck, J.L.; Croquette, V. Single molecule kinetics uncover roles for E. coli RecQ DNA helicase domains and interaction with SSB (2018), Nucleic Acids Res., 46, 8500-8515 .
[Ng 2015] Ng, A.J.; Walia, M.K.; Smeets, M.F.; Mutsaers, A.J.; Sims, N.A.; Purton, L.E.; Walsh, N.C.; Martin, T.J.; Walkley, C.R. The DNA helicase recql4 is required for normal osteoblast expansion and osteosarcoma formation (2015), PLoS Genet., 11, e1005160 .
[Li 2019] Li, Z.; Yin, S.; Sun, M.; Cheng, X.; Wei, J.; Gilbert, N.; Miao, J.; Cui, L.; Huang, Z.; Dai, X.; Jiang, L. DNA helicase RecQ1 regulates mutually exclusive expression of virulence genes in Plasmodium falciparum via heterochromatin alteration (2019), Proc. Natl. Acad. Sci. USA, 116, 3177-3182 .
[Rizvi 2016] Rizvi, I.; Choudhury, N.R.; Tuteja, N. Arabidopsis thaliana MCM3 single subunit of MCM2-7 complex functions as 3' to 5' DNA helicase (2016), Protoplasma, 253, 467-475 .
[Bokhari 2019] Bokhari, B.; Parvathaneni, S.; Sharma, S. Role of zinc-binding domains of RecQ helicases (2019), Helicases from All Domains of Life (Ed. Tuteja R.), 2019, 173-189 .
[Karow 1997b] Karow, J.K.; Chakraverty, R.K.; Hickson, I.D. The Blooms syndrome gene product is a 3'-5' DNA helicase (1997), J. Biol. Chem., 272, 30611-30614 .
[Capp 2009] Capp, C.; Wu, J.; Hsieh, T.S. Drosophila RecQ4 has a 3'-5' DNA helicase activity that is essential for viability (2009), J. Biol. Chem., 284, 30845-30852 .
[Takata 2013] Takata, K.; Reh, S.; Tomida, J.; Person, M.; Wood, R. Human DNA helicase HELQ participates in DNA interstrand crosslink tolerance with ATR and RAD51 paralogs (2013), Nat. Commun., 4, 2338 .
[Suntornthiticharoen 2006b] Suntornthiticharoen, P.; Petmitr, S.; Chavalitshewinkoon-Petmitr, P. Purification and characterization of a novel 3-5 DNA helicase from Plasmodium falciparum and its sensitivity to anthracycline antibiotics (2006), Parasitology, 133, 389-398 .